N-((2,2-dimethyl-2,3-dihydrobenzofuran-7-yloxy)ethyl)-3-(cyclopent-1-enyl)benzylamine
Homo sapiens, Comparative Toxicogenomics Database, MeSH C518313

Interactions in context:
- N-((2,2-dimethyl-2,3-dihydrobenzofuran-7-yloxy)ethyl)-3-(cyclopent-1-enyl)benzylamine binds to and results in increased activity of HTR1A protein (PMID 17300168)
